MNXR207076: reaction in the MetaNetX namespace

Reaction: PMF (MNXM01) [side 1] + Valyl-Phenylalanyl-Arginine (MNXM1560798) [side 1] = PMF (MNXM01) [side 2] + Valyl-Phenylalanyl-Arginine (MNXM1560798) [side 2]
Mass and charge balanced. Transport between compartments.

The same reaction in each source database:
- VMH VALPHEARGt: h [extracellular] + Valyl-Phenylalanyl-Arginine [extracellular] => h [cytosol] + Valyl-Phenylalanyl-Arginine [cytosol]
